Curated chemical-gene interactions, Comparative Toxicogenomics Database
Organism: Homo sapiens

The compound results in increased activity of protein:
- TRPV3 (PMID 21353389)

Interactions in context:
- [beta-thujone co-treated with linalyl acetate co-treated with sabinene co-treated with linalool co-treated with the compound co-treated with myrcene co-treated with Eucalyptol co-treated with caryophyllene co-treated with spathulenol] results in decreased expression of ACACA mRNA (PMID 38000518)
- [beta-thujone co-treated with linalyl acetate co-treated with sabinene co-treated with linalool co-treated with the compound co-treated with myrcene co-treated with Eucalyptol co-treated with caryophyllene co-treated with spathulenol] results in increased expression of ACACB mRNA (PMID 38000518)
- [beta-thujone co-treated with linalyl acetate co-treated with sabinene co-treated with linalool co-treated with the compound co-treated with myrcene co-treated with Eucalyptol co-treated with caryophyllene co-treated with spathulenol] results in decreased expression of ACLY mRNA (PMID 38000518)
- [beta-thujone co-treated with linalyl acetate co-treated with sabinene co-treated with linalool co-treated with the compound co-treated with myrcene co-treated with Eucalyptol co-treated with caryophyllene co-treated with spathulenol] results in decreased expression of ACTA2 mRNA (PMID 38000518)
- [beta-thujone co-treated with linalyl acetate co-treated with sabinene co-treated with linalool co-treated with the compound co-treated with myrcene co-treated with Eucalyptol co-treated with caryophyllene co-treated with spathulenol] results in increased expression of AHR mRNA (PMID 38000518)
- [beta-thujone co-treated with linalyl acetate co-treated with sabinene co-treated with linalool co-treated with the compound co-treated with myrcene co-treated with Eucalyptol co-treated with caryophyllene co-treated with spathulenol] results in increased expression of AKT1 mRNA (PMID 38000518)
- [beta-thujone co-treated with linalyl acetate co-treated with sabinene co-treated with linalool co-treated with the compound co-treated with myrcene co-treated with Eucalyptol co-treated with caryophyllene co-treated with spathulenol] results in decreased expression of CAT mRNA (PMID 38000518)
- [beta-thujone co-treated with linalyl acetate co-treated with sabinene co-treated with linalool co-treated with the compound co-treated with myrcene co-treated with Eucalyptol co-treated with caryophyllene co-treated with spathulenol] results in decreased expression of COL1A1 mRNA (PMID 38000518)
- [beta-thujone co-treated with linalyl acetate co-treated with sabinene co-treated with linalool co-treated with the compound co-treated with myrcene co-treated with Eucalyptol co-treated with caryophyllene co-treated with spathulenol] results in increased expression of CPT1A mRNA (PMID 38000518)
- [beta-thujone co-treated with linalyl acetate co-treated with sabinene co-treated with linalool co-treated with the compound co-treated with myrcene co-treated with Eucalyptol co-treated with caryophyllene co-treated with spathulenol] results in increased expression of CPT2 mRNA (PMID 38000518)
- [beta-thujone co-treated with linalyl acetate co-treated with sabinene co-treated with linalool co-treated with the compound co-treated with myrcene co-treated with Eucalyptol co-treated with caryophyllene co-treated with spathulenol] results in increased expression of CTGF mRNA (PMID 38000518)
- [beta-thujone co-treated with linalyl acetate co-treated with sabinene co-treated with linalool co-treated with the compound co-treated with myrcene co-treated with Eucalyptol co-treated with caryophyllene co-treated with spathulenol] results in increased expression of CYP1A1 mRNA (PMID 38000518)
- the compound inhibits the reaction [CYP2B6 protein results in increased hydrolysis of Bupropion] (PMID 18611395)
- [beta-thujone co-treated with linalyl acetate co-treated with sabinene co-treated with linalool co-treated with the compound co-treated with myrcene co-treated with Eucalyptol co-treated with caryophyllene co-treated with spathulenol] results in increased expression of DGAT1 mRNA (PMID 38000518)
- the compound binds to and results in increased activity of ESR1 protein (PMID 27633901)
- [beta-thujone co-treated with linalyl acetate co-treated with sabinene co-treated with linalool co-treated with the compound co-treated with myrcene co-treated with Eucalyptol co-treated with caryophyllene co-treated with spathulenol] results in increased expression of FASN mRNA (PMID 38000518)
- [beta-thujone co-treated with linalyl acetate co-treated with sabinene co-treated with linalool co-treated with the compound co-treated with myrcene co-treated with Eucalyptol co-treated with caryophyllene co-treated with spathulenol] results in increased expression of FOXO1 mRNA (PMID 38000518)
- the compound promotes the reaction [gamma-Aminobutyric Acid results in increased activity of [GABRA1 protein binds to GABRB2 protein binds to GABRG2 protein]] (PMID 15588619)
- [beta-thujone co-treated with linalyl acetate co-treated with sabinene co-treated with linalool co-treated with the compound co-treated with myrcene co-treated with Eucalyptol co-treated with caryophyllene co-treated with spathulenol] results in increased expression of GPX1 mRNA (PMID 38000518)
- [beta-thujone co-treated with linalyl acetate co-treated with sabinene co-treated with linalool co-treated with the compound co-treated with myrcene co-treated with Eucalyptol co-treated with caryophyllene co-treated with spathulenol] results in increased expression of GSR mRNA (PMID 38000518)
- [beta-thujone co-treated with linalyl acetate co-treated with sabinene co-treated with linalool co-treated with the compound co-treated with myrcene co-treated with Eucalyptol co-treated with caryophyllene co-treated with spathulenol] results in increased expression of MLYCD mRNA (PMID 38000518)
- [beta-thujone co-treated with linalyl acetate co-treated with sabinene co-treated with linalool co-treated with the compound co-treated with myrcene co-treated with Eucalyptol co-treated with caryophyllene co-treated with spathulenol] results in increased expression of NFE2L2 mRNA (PMID 38000518)
- [beta-thujone co-treated with linalyl acetate co-treated with sabinene co-treated with linalool co-treated with the compound co-treated with myrcene co-treated with Eucalyptol co-treated with caryophyllene co-treated with spathulenol] results in increased expression of NFKB1 mRNA (PMID 38000518)
- the compound binds to and results in decreased activity of PGR protein (PMID 27633901)
- [beta-thujone co-treated with linalyl acetate co-treated with sabinene co-treated with linalool co-treated with the compound co-treated with myrcene co-treated with Eucalyptol co-treated with caryophyllene co-treated with spathulenol] results in increased expression of PPARA mRNA (PMID 38000518)
- [beta-thujone co-treated with linalyl acetate co-treated with sabinene co-treated with linalool co-treated with the compound co-treated with myrcene co-treated with Eucalyptol co-treated with caryophyllene co-treated with spathulenol] results in increased expression of PTGS1 mRNA (PMID 38000518)
- [beta-thujone co-treated with linalyl acetate co-treated with sabinene co-treated with linalool co-treated with the compound co-treated with myrcene co-treated with Eucalyptol co-treated with caryophyllene co-treated with spathulenol] results in increased expression of SNAI1 mRNA (PMID 38000518)
- [beta-thujone co-treated with linalyl acetate co-treated with sabinene co-treated with linalool co-treated with the compound co-treated with myrcene co-treated with Eucalyptol co-treated with caryophyllene co-treated with spathulenol] results in increased expression of SOD1 mRNA (PMID 38000518)
- [beta-thujone co-treated with linalyl acetate co-treated with sabinene co-treated with linalool co-treated with the compound co-treated with myrcene co-treated with Eucalyptol co-treated with caryophyllene co-treated with spathulenol] results in decreased expression of TGFB1 mRNA (PMID 38000518)
- isopentenyl pyrophosphate inhibits the reaction [the compound results in increased activity of TRPV3 protein] (PMID 21353389)
- [beta-thujone co-treated with linalyl acetate co-treated with sabinene co-treated with linalool co-treated with the compound co-treated with myrcene co-treated with Eucalyptol co-treated with caryophyllene co-treated with spathulenol] results in increased expression of ZEB1 mRNA (PMID 38000518)
- [beta-thujone co-treated with linalyl acetate co-treated with sabinene co-treated with linalool co-treated with the compound co-treated with myrcene co-treated with Eucalyptol co-treated with caryophyllene co-treated with spathulenol] results in increased expression of ZEB2 mRNA (PMID 38000518)

Effects on cell and tissue processes:
- the compound results in increased cell death, in HT29 Cells (PMID 26482939)
- the compound results in increased cell death, in HCT116 Cells (PMID 26482939)
- the compound results in increased cell death, in Lung, Fibroblasts, Cell Line (PMID 26482939)
- the compound results in increased cellular response to DNA damage stimulus, in HT29 Cells (PMID 26482939)
- the compound results in increased cellular response to DNA damage stimulus, in HCT116 Cells (PMID 26482939)
- the compound results in increased cellular response to DNA damage stimulus, in Lung, Fibroblasts, Cell Line (PMID 26482939)
- [beta-thujone co-treated with linalyl acetate co-treated with sabinene co-treated with linalool co-treated with the compound co-treated with myrcene co-treated with Eucalyptol co-treated with caryophyllene co-treated with spathulenol] results in increased positive regulation of actin filament depolymerization, in Liver, Hepatic Stellate Cells, Cell Line (PMID 38000518)
- [beta-thujone co-treated with linalyl acetate co-treated with sabinene co-treated with linalool co-treated with the compound co-treated with myrcene co-treated with Eucalyptol co-treated with caryophyllene co-treated with spathulenol] results in increased positive regulation of reactive oxygen species biosynthetic process, in Liver, Hepatic Stellate Cells, Cell Line (PMID 38000518)
- [beta-thujone co-treated with linalyl acetate co-treated with sabinene co-treated with linalool co-treated with the compound co-treated with myrcene co-treated with Eucalyptol co-treated with caryophyllene co-treated with spathulenol] results in increased positive regulation of triglyceride biosynthetic process, in Liver, Hepatic Stellate Cells, Cell Line (PMID 38000518)

Compound: Camphor (MeSH D002164)
